(5S,6S)-epoxy-(18S)-hydroxy-(7E,9E,11Z,14Z,16E)-eicosapentaenoate (cpd37529) in ModelSEED biochemistry

formula C20H27O4, charge -1; SMILES CC[C@H](O)/C=C/C=C\C/C=C\C=C\C=C\[C@@H]1O[C@H]1CCCC(=O)[O-]; InChIKey ZPAJZAMPZXISSE-FQNQZZNVSA-M

Synonyms: 4-{(2S,3S)-3-[(1E,3E,5Z,8Z,10E,12S)-12-hydroxytetradeca-1,3,5,8,10-pentaen-1-yl]oxiran-2-yl}butanoate

ChEBI 134661

Formed in:
- (5S)-hydroperoxy-(18S)-hydroxy-(6E,8Z,11Z,14Z,16E)-eicosapentaenoate => H2O + (5S,6S)-epoxy-(18S)-hydroxy-(7E,9E,11Z,14Z,16E)-eicosapentaenoate (rxn50945)
Consumed in:
- H2O + (5S,6S)-epoxy-(18S)-hydroxy-(7E,9E,11Z,14Z,16E)-eicosapentaenoate <=> 18S-resolvin E1 (rxn53233)